CEACAM1: innate immunity interactions
Curated in InnateDB. Organism: Homo sapiens.

CEACAM1 interacts with CEACAM8 (physical association). sandwich immunoassay, granulocyte, peripheral blood, PMID 11994468
CEACAM1 interacts with ITGB3 (physical association). coimmunoprecipitation, epithelial cell, colorectal adenocarcinoma cell line, PMID 11485912
HAVCR2 interacts with CEACAM1 (physical association). anti bait coimmunoprecipitation, T cell, peripheral blood mononuclear cell, PMID 25363763
PTPN6 interacts with CEACAM1 (physical association). coimmunoprecipitation, epithelial cell of lung, lung adenocarcinoma cell line, PMID 18836450
PXN interacts with CEACAM1 (physical association). affinity chromatography technology, PMID 11035932; coimmunoprecipitation, endothelial cell, umbilical vein endothelial cell line, PMID 11035932